Reactions of EC class 3.1.13 outside named pathways (BKMS-react)

- oligonucleotidase (EC 3.1.13.3): adenosine 3',5'-bisphosphate + H2O = AMP + phosphate
   note: natural substrates
   ids: KEGG R00188; MetaCyc 325-BISPHOSPHATE-NUCLEOTIDASE-RXN; SABIO-RK 736; BRENDA BR10692
-  (EC 3.1.13); exoribonuclease II (EC 3.1.13.1); oligonucleotidase (EC 3.1.13.3): RNA = 5'-phosphomononucleotides
   note: natural substrates, nucleotide
   ids: MetaCyc RXN0-4223; BRENDA BS371149
- oligonucleotidase (EC 3.1.13.3): oligonucleotides + H2O = 5'-phosphomononucleotides
   note: natural substrates, generic, polymer, nucleotide
   ids: MetaCyc 3.1.13.3-RXN; BRENDA BS92963
- exoribonuclease II (EC 3.1.13.1): ss RNA + H2O = 5'-phosphomononucleotides
   note: natural substrates, nucleotide
   ids: MetaCyc 3.1.26.1-RXN; BRENDA BS92974
- exoribonuclease II (EC 3.1.13.1): RNase II degradation substrate mRNA + H2O = nucleoside 5'-monophosphate
   note: natural substrates, nucleotide, protein
   ids: MetaCyc 3.1.13.1-RXN
- exoribonuclease H (EC 3.1.13.2): RNA-DNA hybrid + H2O = RNA-DNA hybrid + nucleoside triphosphate
   note: natural substrates, nucleotide
   ids: MetaCyc 3.1.13.2-RXN
- poly(A)-specific ribonuclease (EC 3.1.13.4): mRNA with poly(A) tail + H2O = mRNA + AMP
   note: natural substrates, generic, polymer, nucleotide
   ids: MetaCyc 3.1.13.4-RXN
- ribonuclease D (EC 3.1.13.5): tRNA precursor + H2O = tRNA + nucleoside 5'-monophosphate
   note: natural substrates, nucleotide
   ids: MetaCyc 3.1.13.5-RXN
- exoribonuclease II (EC 3.1.13.1): RNase II poly-A substrate mRNA + H2O = RNase II substrate with no poly-A tail + AMP
   note: natural substrates, generic, polymer, nucleotide, protein
   ids: MetaCyc RXN0-6524
- exoribonuclease II (EC 3.1.13.1): mutated tRNA + H2O = nucleoside 5'-monophosphate
   note: natural substrates, nucleotide
   ids: MetaCyc RXN0-6525
-  (EC 3.1.13): RNase R degradation substrate RNA + H2O = nucleoside 5'-monophosphate + diribonucleotide
   note: natural substrates, nucleotide, protein
   ids: MetaCyc RXN0-7023
- 5'-3' exoribonuclease (EC 3.1.13.B1): ribonucleic acid + H2O = 3'-phosphomononucleotides
   note: natural substrates, nucleotide
   ids: BRENDA BS93002
- exoribonuclease H (EC 3.1.13.2): DNA-RNA hybrid + H2O = DNA + RNA nucleotides
   note: natural substrates, generic, nucleotide
   ids: BRENDA BS390206
- exoribonuclease II (EC 3.1.13.1): precursor tRNA + H2O = mature tRNA + 5'-phosphomononucleotides
   note: natural substrates, generic, nucleotide
   ids: BRENDA BS369724
- exoribonuclease II (EC 3.1.13.1): RNA + H2O = phosphomononucleotides
   note: natural substrates, generic, nucleotide
   ids: BRENDA BS399009
- exoribonuclease H (EC 3.1.13.2): DNA-RNA hybrid duplex + H2O = oligonucleotides terminated with 5'-phosphate and 3'-hydroxyl moiety
   note: natural substrates, generic, nucleotide
   ids: BRENDA BS92983
- exoribonuclease H (EC 3.1.13.2): RNA-DNA hybrid + H2O = ribonucleotide 5'-phosphomonoester
   note: natural substrates, generic, nucleotide
   ids: BRENDA BS93109
- ribonuclease D (EC 3.1.13.5): tRNA containing extra residues at the 3'-terminus = 5'-mononucleotide + tRNA
   note: natural substrates, generic, nucleotide
   ids: BRENDA BS378741
- poly(A)-specific ribonuclease (EC 3.1.13.4): poly(A)-mRNA + H2O = 5'-AMP
   note: natural substrates, generic, nucleotide
   ids: BRENDA BS92998